Flucytosine
Homo sapiens, Comparative Toxicogenomics Database, MeSH D005437

Flucytosine results in increased expression of protein:
- MDM2, TP53 (PMID 15592511)

Flucytosine results in decreased expression of protein:
- BCL2 (PMID 15592511)
